4-hydroxy-3-methylbut-2-en-1-yl diphosphate synthase (flavodoxin) (gene ISPG, UniProt Q6G104, HMDBP12240); also called 1-hydroxy-2-methyl-2-(E)-butenyl 4-diphosphate synthase

Organism: Bartonella quintana str. Toulouse
EC: 1.17.7.3
Specific function: Converts 2C-methyl-D-erythritol 2,4-cyclodiphosphate (ME-2,4cPP) into 1-hydroxy-2-methyl-2-(E)-butenyl 4-diphosphate.
Domains: GcpE (PF04551)

Pathways
Biosynthesis of secondary metabolites (map01110); isopentenyl diphosphate biosynthesis via DXP pathway; Terpenoid backbone biosynthesis (map00900)

Associated metabolites
2-C-Methyl-D-erythritol

Gene Ontology
Biological process: terpenoid biosynthetic process; isopentenyl diphosphate biosynthetic process, methylerythritol 4-phosphate pathway
Molecular function: 4 iron, 4 sulfur cluster binding; iron ion binding; 4-hydroxy-3-methylbut-2-en-1-yl diphosphate synthase activity

References
PMID 15210978